Cellular-Retinol-Binding-Proteins (cpd26684) in ModelSEED biochemistry

Synonyms: a cellular-retinol-binding protein

MetaCyc Cellular-Retinol-Binding-Proteins

Formed in:
- Lecithin + CRPB-all-trans-Retinol <=> 2-Acylglycero-Phosphocholines + All-trans-Retinyl-Esters + Cellular-Retinol-Binding-Proteins (rxn17456, EC 2.3.1.135)
- Lecithin + CRPB-11-Cis-Retinol <=> 11-Cis-Retinyl-Esters + 2-Acylglycero-Phosphocholines + Cellular-Retinol-Binding-Proteins (rxn23004, EC 2.3.1.135)
- H2O + NAD + CRPB-all-trans-Retinal <=> NADH + H+ + Tretin M + Cellular-Retinol-Binding-Proteins (rxn23020, EC 1.2.1.36)
Consumed in:
- Retinol + Cellular-Retinol-Binding-Proteins <=> CRPB-all-trans-Retinol (rxn22990)